# 3-phosphoshikimate 1-carboxyvinyltransferase (gene AROA, UniProt B4RCK3, HMDBP12986); also called 5-enolpyruvylshikimate-3-phosphate synthase, EPSP synthase, EPSPS

Organism: Phenylobacterium zucineum HLK1
EC: 2.5.1.19
Specific function: Catalyzes the transfer of the enolpyruvyl moiety of phosphoenolpyruvate (PEP) to the 5-hydroxyl of shikimate-3-phosphate (S3P) to produce enolpyruvyl shikimate-3-phosphate and inorganic phosphate.
Domains: EPSP_synthase (PF00275)

## Associated metabolites
D-Erythrose; Shikimate-3-phosphate

## Pathways
Biosynthesis of amino acids (map01230); Biosynthesis of secondary metabolites (map01110); chorismate biosynthesis; Phenylalanine, tyrosine and tryptophan biosynthesis (map00400)

## Gene Ontology
Biological process: cellular amino acid biosynthetic process; aromatic amino acid family biosynthetic process; chorismate biosynthetic process
Cellular component: cytoplasm
Molecular function: 3-phosphoshikimate 1-carboxyvinyltransferase activity

## References
PMID 18700039